SARM1 is a multi-functional NAD(P)ase with prominent base exchange activity, all regulated bymultiple physiologically relevant NAD metabolites
SARM1 is a multi-functional NAD(P)ase with prominent base exchange activity, all regulated bymultiple physiologically relevant NAD metabolites. Carlo Angeletti, et al. iScience. 2022 Feb 18;25(2):103812. PMC8844822, F1

SARM1 is a central executioner of axon death via a multicomposite catabolic reaction typical of multifunctional NAD(P) glycohydrolases(A) Programmed axon degeneration is a widespread axon death mechanism driven by activation of SARM1 NAD(P)ase and prevented by its negative regulator NMNAT2, a short half-life enzyme essential to convert NMN into NAD. NMNAT2 forms together with the upstream enzyme NAMPT a key two-step pathway for NAD salvage in mammals that also provides metabolic conversion of the prodrug vacor into the neurotoxic, recently discovered, VMN intermediate. When NMNAT2 in axons becomes depleted or inactive, both NMN and VMN rise and NAD declines concomitantly; these fluctuations trigger SARM1 NAD(P)ase and, as shown here also base exchange, and thus initiate a signaling cascade that culminates into axon death. The early activation mechanism and key components of this process are highlighted in red and in blue for vacor toxicity.(B) Ordered Uni-Bi reaction mechanism of multifunctional NAD(P)ases (EC 3.2.2.6) like SARM1. From the substrate NAD(P), the pyridine moiety, Nam, is released first and then two distinct ADP ribosylated products arising from a single common intermediate (gray boxed). These may be ADPR(P) via classical hydrolysis or cADPR(P) via anhydrous cyclization. A third product XAD(P) represents any dinucleotides formed instead via transglycosidation (EC 2.4.99.20), a reaction of base exchange that replaces the pyridine moiety of the substrate with any related free base available.

Possible Homo sapiens genes, matched automatically to the figure's text: NAMPT, NMNAT2, SARM1
Possible Mus musculus genes, matched automatically to the figure's text: Nampt, Nmnat2, Sarm1, H20
